# FIG4, FIG4 homolog, SAC1 lipid phosphatase domain containing (S. cerevisiae) (Macaca mulatta)

Lipid-related gene in the LIPID MAPS Proteome Database (LMP014108). Gene ID 699914. UniProt F7D8B2.

Map Location: chromosome:4
GO function: phosphoric ester hydrolase activity (IEA)
GO process: locomotory behavior (IEA); myelin assembly (IEA); negative regulation of myelination (IEA); neuron development (IEA); phosphatidylinositol metabolic process (IEA); pigmentation (IEA); vacuole organization (IEA)
GO component: endosome membrane (IEA)
Domains: SAC domain